Caption: . Essential metabolic pathways for bovine embryonic development. The anaerobic pathway (glycolysis or the glycolytic pathway) does not utilize oxygen and generates lactate. Glucose, one of the most important metabolic substrates for glycolysis, is obtained from the extracellular medium or from glycogen reservoirs. In the aerobic (or oxidative) pathway, pyruvate is converted into oxaloacetate or acetyl-CoA and fatty acids are converted into acetyl-CoA. ATP synthesis is dependent on the Krebs' cycle and on oxidative phosphorylation (enzymatic reactions catalyzed by proteins from the inner mitochondrial membrane). The lipolytic pathway (or lipolysis) allows the oxidation of fatty acids, obtained from lipid (triglyceride) reservoirs or from the extracellular medium.
Paper: Aspects of energetic substrate metabolism of in vitro and in vivo bovine embryos. D.K. de Souza, et al. Braz J Med Biol Res. 2015 Mar;48(3):191-197. PMC4381938, F1
Pathway figure: Aspects of energetic substrate metabolism of in vitro and in vivo bovine embryos
